Target: EIF3B
Organism: Homo sapiens
Identifier: P55884
Protein name: Eukaryotic translation initiation factor 3 subunit B

Regulation collected from pathway and interaction resources:
- MTOR (Serine/threonine-protein kinase mTOR) activates EIF3B [HINT, InnateDB, Wang; PMID 16286006, 18423201]
- MYC (Myc proto-oncogene protein) activates EIF3B [SPIKE; PMID 17093053]
- RPTOR (Regulatory-associated protein of mTOR) activates EIF3B [InnateDB, Wang; PMID 16286006]
- Signalling regulators without a cited paper, each activates EIF3B: EIF5, MLST8 [Wang]
- TP53 (Cellular tumor antigen p53) induces transcription of EIF3B [ARACNe-GTEx, HTRI, HTRIdb, DoRothEA confidence D; PMID 16980608]
- Binding partners, no direction known: EIF3A [BioGRID, HINT, HPRD, IntAct, Lit-BM-17, SPIKE, Wang; PMID 8995410, 11169732, 14688252, 17469741, 18628297, 19245811, 32680882, 32883864, 33289941, 35271311, 35489072, 38287194, 38641729, 9822659, 14519125, 16541103]; EIF3C [HINT, Wang; PMID 18628297, 19245811, 33961781, 35271311]; EIF3D [HINT, InnateDB, IntAct, Wang; PMID 18628297, 33961781, 35271311, 34819669]; EIF3E [HINT, IntAct, Wang; PMID 18599441, 18628297, 33961781, 35271311]; EIF3F [HINT, IntAct, SPIKE, Wang; PMID 18599441, 18628297, 19245811, 24396066, 33961781, 35271311]; EIF3G [DIP, HINT, HPRD, IntAct, Lit-BM-17, SPIKE, Wang; PMID 18599441, 14688252, 18628297, 24396066, 33961781, 35271311, 9822659, 30021884, 26186194]; EIF3H [HINT, IntAct, Wang; PMID 18599441, 18628297, 19615732, 33961781, 35271311]; EIF3I [HINT, HPRD, IntAct, SPIKE, Wang; PMID 14688252, 18628297, 32883864, 33961781, 35271311, 38287194]; EIF3J [HINT, HPRD, IntAct, SPIKE, Wang; PMID 14688252, 18628297, 35271311]; EIF3K [HINT, IntAct, Wang; PMID 18599441, 18628297, 35271311]; EIF3L [HINT, IntAct, Wang; PMID 18599441, 33961781, 35271311]; EIF3M [HINT, IntAct, Wang; PMID 18599441, 33961781, 35271311]; EIF4B [HINT, InnateDB; PMID 16286006, 35271311]; EIF4G1 [HINT, HPRD; PMID 23023399, 35271311, 16541103]; IL2RB [HPRD, NetPath, SPIKE; PMID 7693677]; RPS6 [HINT, InnateDB; PMID 16286006, 35271311]; RPS6KB1 [HINT, InnateDB; PMID 16286006, 18423201, 21986499, 24396066]

Intercellular roles and location: intracellular
NetPath pathways: Interleukin-2 (IL-2)